Isradipine Action Pathway (New) (SMP0126295, PW127886)

Organism: Homo sapiens
Category: Drug Action

Description:
Isradipine is a dihydropyridine calcium channel blocker used for the treatment of hypertension. Isradipine belongs to the dihydropyridine (DHP) class of calcium channel blockers (CCBs), the most widely used class of CCBs. It is structurally related to felodipine, nifedipine, and nimodipine and is the most potent calcium-channel blocking agent of the DHP class. Isradipine binds to calcium channels with high affinity and specificity and inhibits calcium flux into cardiac and arterial smooth muscle cells. Isradipine belongs to the dihydropyridine (DHP) class of calcium channel blockers (CCBs), the most widely used class of CCBs. There are at least five different types of calcium channels in Homo sapiens: L-, N-, P/Q-, R- and T-type. CCBs target L-type calcium channels, the major channel in muscle cells that mediates contraction. Similar to other DHP CCBs, isradipine binds directly to inactive calcium channels stabilizing their inactive conformation. Since arterial smooth muscle depolarizations are longer in duration than cardiac muscle depolarizations, inactive channels are more prevalent in smooth muscle cells. Alternative splicing of the alpha-1 subunit of the channel gives isradipine additional arterial selectivity. At therapeutic sub-toxic concentrations, isradipine has little effect on cardiac myocytes and conduction cells. Some side effects of using isradipine may include headache, dizziness, flushing, and tiredness.

Proteins:
Myosin light chain kinase, smooth muscle (MYLK, Q15746); Voltage-dependent L-type calcium channel subunit beta-1 (CACNB1, Q02641); Voltage-dependent L-type calcium channel subunit alpha-1C (CACNA1C, Q13936); Myosin light chain 3 (MYL3, P08590); Inositol 1,4,5-trisphosphate receptor type 1 (ITPR1, Q14643); Voltage-dependent calcium channel subunit alpha-2/delta-1 (CACNA2D1, P54289); Calmodulin; Kinase

Genes in the diagram:
PPP1CB, CALM1

Compounds and other labels in the diagram:
Activation; Calcium; Inhibition; Isradipine; Magnesium; Manganese; Protein

References:
PMID 29126136, PMID 16751108, PMID 15858400, PMID 3417683, PMID 3357795, PMID 2789520, PMID 10198165, PMID 8575746, PMID 9160829, PMID 6385987, PMID 7925473, PMID 12508121, PMID 2843813